A mathematical model (Homo sapiens; Mus musculus)

Compartments: compartment (size 1) GO:0005623

Species
- OCT4_Gene: initial 0; fixed; Ensembl ENSG00000204531; UniProt Q01860 POU5F1
- NANOG_Gene: initial 0; fixed; UniProt Q8N7R0 NANOGP1; Ensembl ENSG00000176654
- SOX2_Gene: initial 0; fixed; Ensembl ENSG00000165661; UniProt Q6ZRP7 QSOX2
- targetGene: initial 0.01; fixed
- degradation: initial 0; fixed
- p53: initial 0; fixed; UniProt P04637 TP53
- A: initial 10; fixed
- OCT4: initial 0.01; UniProt Q01860 POU5F1
- SOX2: initial 0.01; UniProt Q6ZRP7 QSOX2
- NANOG: initial 0.01; UniProt Q8N7R0 NANOGP1
- OCT4_SOX2: initial 0.1; UniProt Q01860 POU5F1; UniProt Q6ZRP7 QSOX2
- Protein: initial 0

Reactions
1. J0: OCT4_Gene => OCT4
   modifiers: A (raises the rate), OCT4_SOX2, NANOG (raises the rate)
   rate = (eta1 + a1 * A + a2 * OCT4_SOX2 + a3 * OCT4_SOX2 * NANOG) / (1 + eta1 / f + b1 * A + b2 * OCT4_SOX2 + b3 * OCT4_SOX2 * NANOG)
   GO:0010467
2. J1: OCT4 => degradation
   rate = gamma1 * OCT4
   GO:0030163
3. J2: NANOG_Gene => NANOG
   modifiers: OCT4_SOX2 (raises the rate), p53 (lowers the rate)
   rate = (eta5 + e1 * OCT4_SOX2 + e2 * OCT4_SOX2 * NANOG) / (1 + eta5 / f + f2 * OCT4_SOX2 + f1 * OCT4_SOX2 * NANOG + f3 * p53)
   GO:0010467
4. J3: NANOG => degradation
   rate = gamma2 * NANOG
   GO:0030163
5. J4: OCT4 + SOX2 => OCT4_SOX2
   rate = k1c * OCT4 * SOX2 - k2c * OCT4_SOX2
   GO:0006461
6. J5: OCT4_SOX2 => degradation
   rate = k3c * OCT4_SOX2
   GO:0030163
7. J6: SOX2_Gene => SOX2
   modifiers: A (raises the rate), OCT4_SOX2, NANOG (raises the rate)
   rate = (eta3 + c1 * A + c2 * OCT4_SOX2 + c3 * OCT4_SOX2 * NANOG) / (1 + eta3 / f + d1 * A + d2 * OCT4_SOX2 + d3 * OCT4_SOX2 * NANOG)
   GO:0010467
8. J7: SOX2 => degradation
   rate = gamma3 * SOX2
   GO:0030163
9. J8: targetGene => Protein
   modifiers: OCT4_SOX2 (raises the rate), NANOG (lowers the rate)
   rate = (g1 * OCT4_SOX2 + eta7) / (1 + eta7 / f2 + h1 * OCT4_SOX2 + h2 * OCT4_SOX2 * NANOG)
   GO:0010467
10. J9: Protein => degradation
   rate = gamma4 * Protein
   GO:0030163

Parameters
eta1 = 0.0001; a1 = 1; a2 = 0.01; a3 = 0.5; f = 1000; b1 = 0.0011; b2 = 0.001; b3 = 0.001; gamma1 = 1; eta5 = 0.0001; e1 = 0.01; e2 = 0.1
f2 = 0.001; f1 = 0.001; f3 = 0.05; gamma2 = 1; k1c = 0.05; k2c = 0.001; k3c = 5; eta3 = 0.0001; c1 = 1; c2 = 0.01; c3 = 0.5; d1 = 0.0011
d2 = 0.001; d3 = 0.001; gamma3 = 1; g1 = 0.1; eta7 = 0.0001; h1 = 0.0011; h2 = 1; gamma4 = 0.01

This is Chickarmane2006 - Stem cell switch irreversible (BioModels BIOMD0000000204).

Organism: Homo sapiens; Mus musculus
Publication: PMID 16978048
Annotated as: GO:0048863

Chickarmane2006 - Stem cell switch irreversible
Kinetic modeling approach of the transcriptional dynamics of the embryonic stem cell switch.
This model is described in the article:
Transcriptional dynamics of the embryonic stem cell switch.
Chickarmane V, Troein C, Nuber UA, Sauro HM, Peterson C
PLoS Computational Biology. 2006; 2(9):e123
Abstract:
Recent ChIP experiments of human and mouse embryonic stem cells have elucidated the architecture of the transcriptional regulatory circuitry responsible for cell determination, which involves the transcription factors OCT4, SOX2, and NANOG. In addition to regulating each other through feedback loops, these genes also regulate downstream target genes involved in the maintenance and differentiation of embryonic stem cells. A search for the OCT4-SOX2-NANOG network motif in other species reveals that it is unique to mammals. With a kinetic modeling approach, we ascribe function to the observed OCT4-SOX2-NANOG network by making plausible assumptions about the interactions between the transcription factors at the gene promoter binding sites and RNA polymerase (RNAP), at each of the three genes as well as at the target genes. We identify a bistable switch in the network, which arises due to several positive feedback loops, and is switched on/off by input environmental signals. The switch stabilizes the expression levels of the three genes, and through their regulatory roles on the downstream target genes, leads to a binary decision: when OCT4, SOX2, and NANOG are expressed and the switch is on, the self-renewal genes are on and the differentiation genes are off. The opposite holds when the switch is off. The model is extremely robust to parameter changes. In addition to providing a self-consistent picture of the transcriptional circuit, the model generates several predictions. Increasing the binding strength of NANOG to OCT4 and SOX2, or increasing its basal transcriptional rate, leads to an irreversible bistable switch: the switch remains on even when the activating signal is removed. Hence, the stem cell can be manipulated to be self-renewing without the requirement of input signals. We also suggest tests that could discriminate between a variety of feedforward regulation architectures of the target genes by OCT4, SOX2, and NANOG.